A compound

[Reactions]
* (1R)-(2-Amino-1-hydroxyethyl)phosphonate <=> this compound + H2O (R13193, EC 4.3.1.33)
* this compound + H2O <=> Phosphonoacetaldehyde + Ammonia (R13194, EC 4.3.1.33)

Name of this compound: (E)-2-Aminoethenylphosphonate
KEGG compound C22697
